Wasf3 (MGI:MGI:2658986)
Organism: Mus musculus
Type: Gene Ontology causal activity model

Annotated activities:
- Wasf3 acts causally upstream of or within lamellipodium assembly (occurs in oligodendrocyte) [PMID 16723544]
- Wasf3 acts causally upstream of or within positive regulation of myelination [PMID 16723544]
- Wasf3 acts causally upstream of or within oligodendrocyte development [PMID 16723544]
Other statements:
- Wasf3 (located in lamellipodium (part of oligodendrocyte)) [PMID 16723544]